Il18rap (MGI:MGI:1338888)
Organism: Mus musculus
Type: Gene Ontology causal activity model

Annotated activities:
- Il18rap acts causally upstream of or within neutrophil activation (happens during cellular response to interleukin-18) [mutant phenotype: PMID 15843532]
- Il18rap acts causally upstream of or within positive regulation of natural killer cell mediated cytotoxicity (happens during cellular response to interleukin-18) [mutant phenotype: PMID 15843532]
- Il18rap acts causally upstream of or within interleukin-18-mediated signaling pathway [mutant phenotype: PMID 15843532]
- Il18rap acts causally upstream of or within type II interferon production (occurs in splenocyte; happens during cellular response to interleukin-18) [mutant phenotype: PMID 15843532]
- Il18rap acts causally upstream of or within T-helper 1 cell cytokine production (happens during cellular response to interleukin-18) [mutant phenotype: PMID 15843532]
- Il18rap acts causally upstream of or within cellular response to interleukin-18 [mutant phenotype: PMID 15843532]
- Il18rap acts causally upstream of or within cell population proliferation (occurs in splenocyte; happens during cellular response to interleukin-18) [mutant phenotype: PMID 15843532]
- Il18rap acts causally upstream of or within interleukin-6 production (occurs in neutrophil; happens during cellular response to interleukin-18) [mutant phenotype: PMID 15843532]